Caption: A model depicting the regulatory interactions between TbPTP1 and TbPIP39 when exposed to the differentiation triggers citrate or cis-aconitate. The CCA signal is conveyed by PAD proteins expressed on the surface of stumpy forms. This inhibits the activation of TbPTP1 by TbPIP39, although TbPTP1 may also be inactivated indirectly. Upon the inactivation of TbPTP1, phosphorylated TbPIP39 predominates, this being generated by an unidentified protein kinase. TbPIP39, activated by phosphorylation, is directed toward the glycosomes by its C-terminal PTS1 signal, and therein promotes a differentiation response.
Paper: A novel phosphatase cascade regulates differentiation in Trypanosoma brucei via a glycosomal signaling pathway. Balázs Szöőr, et al. Genes Dev. 2010 Jun 15;24(12):1306-1316. PMC2885665, F6
Pathway figure: A model depicting the regulatory interactions between TbPTP1 and TbPIP39 when exposed to the differentiation triggers citrate or cis-aconitate
